Inositol Metabolism (SMP0000011, PW000143)

Organism: Homo sapiens
Category: Metabolite Pathway / Metabolic

Description:
The carbocyclic polyol inositol (otherwise known as myo-inositol) has a significant role in physiological systems as many secondary eukaryotic messengers derive their structure from inositol. Examples of secondary messengers derived from inositol include inositol phosphates, phosphatidylinositol (PI), and phosphatidylinositol phosphate (PIP) lipids. Inositol is abundant in many commonly consumed foods such as bran-rich cereals, beans, nuts, and fruit (particularly cantaloupe, melons, and oranges). It can also be synthesized by the body through the conversion of glucose-6-phosphate into mho-inositol under the following pathway: (1) glucose-6-phosphate undergoes isomerization due to the action of inositol-3-phosphate synthase (ASYNA1) which produces myo-inositol 3-phosphate; (2) myo-inositol 3-phosphate undergoes dephosphorylation via the action of inositol monophosphatase (IMPase 1) to produce myo-inositol. From this point, myo-inositol can move through multiple different fates depending on the secondary messenger being synthesized. For phosphatidyliositol, phosphatidylinositol synthase generates it with the substrates CDP-diacylglycerol and myo-inositol. Phosphatidyliositol can be modified further to generate phosphatidylinositol phosphate lipids via the action of class I, II and III phosphoinositide 3-kinases (PI 3-kinases). Other messengers (i.e. inositol phosphates) can be produced with the phospholipase C-mediated hydrolysis of phosphatidylinositol phosphates or with the action of other enzymes that remove or add phosphate groups.

Reactions and transport:
1. Glucose 6-phosphate => Myo-inositol 1-phosphate; catalysed by Inositol-3-phosphate synthase 1 (ISYNA1); EC 5.5.1.4; in Cytoplasm
2. Myo-inositol 1-phosphate + Water => Phosphate + myo-Inositol; catalysed by Inositol monophosphatase 1 (IMPA1); in Cytosol
3. Oxygen + myo-Inositol => D-Glucuronic acid + Water; catalysed by Inositol oxygenase (MIOX); EC 1.13.99.1; in Cytosol
4. 1-Phosphatidyl-D-myo-inositol + Adenosine triphosphate => 1-phosphatidyl-1D-myo-inositol 4-phosphate + Adenosine diphosphate; catalysed by Phosphatidylinositol 4-kinase alpha (PI4KA); EC 2.7.1.67; in Cytosol
5. Adenosine triphosphate + 1-phosphatidyl-1D-myo-inositol 4-phosphate => Adenosine diphosphate + 1-phosphatidyl-1D-myo-inositol 4,5-biphosphate; catalysed by 1-phosphatidylinositol 3-phosphate 5-kinase (FIG4, VAC14, PIKFYVE); EC 2.7.1.150; in Cytosol
6. Adenosine triphosphate + 1-phosphatidyl-1D-myo-inositol 4,5-biphosphate => Adenosine diphosphate + Phosphatidylinositol-3,4,5-trisphosphate; catalysed by Phosphatidylinositol-4,5-bisphosphate 3-kinase catalytic subunit alpha isoform (PIK3CA); in Mitochondrion
7. Phosphatidylinositol-3,4,5-trisphosphate + Adenosine diphosphate => Adenosine triphosphate + 1-phosphatidyl-1D-myo-inositol 4,5-biphosphate; catalysed by Phosphatidylinositol-4,5-bisphosphate 3-kinase catalytic subunit alpha isoform (PIK3CA); in Cytosol
8. Water + 1-phosphatidyl-1D-myo-inositol 4,5-biphosphate => 1-phosphatidyl-1D-myo-inositol 4-phosphate + Phosphate; catalysed by Phosphatidylglycerophosphatase and protein-tyrosine phosphatase 1 (PTPMT1); in Mitochondrion
9. 1-Phosphatidyl-D-myo-inositol + Adenosine triphosphate => Adenosine diphosphate + 1-Phosphatidyl-1D-myo-inositol 3-phosphate; catalysed by Phosphatidylinositol 3-kinase catalytic subunit type 3 (PIK3R4, AMBRA1, PIK3C3, BECN1); EC 2.7.1.137; in Cytosol
10. 1-Phosphatidyl-1D-myo-inositol 3-phosphate => Phosphatidylinositol-3,4,5-trisphosphate; spontaneous; in Cytosol
11. Inositol 1,3,4,5-tetraphosphate + Water => Phosphate + 1D-Myo-inositol 1,4-bisphosphate; catalysed by Phosphatidylinositol 4,5-bisphosphate 5-phosphatase A (INPP5J); EC 3.1.3.56; in Cytosol
12. 1D-Myo-inositol 1,4-bisphosphate + Water => D-Myo-inositol 4-phosphate + Phosphoric acid; catalysed by Inositol polyphosphate 1-phosphatase (INPP1); EC 3.1.3.57; in Cytosol
13. D-Myo-inositol 4-phosphate + Water => Phosphoric acid + myo-Inositol; catalysed by Inositol monophosphatase 1 (IMPA1); in Cytosol
14. 1D-myo-Inositol 3-phosphate + Water => Phosphate + myo-Inositol; catalysed by Inositol monophosphatase 1 (IMPA1); in Cytosol
15. Adenosine triphosphate + Inositol 1,3,4,5,6-pentakisphosphate => Myo-inositol hexakisphosphate + Adenosine diphosphate; catalysed by Inositol-pentakisphosphate 2-kinase (IPPK); EC 2.7.1.158; in Cytosol
16. Adenosine triphosphate + Inositol 1,4,5-trisphosphate => Adenosine diphosphate + Inositol 1,3,4,5-tetraphosphate; catalysed by Inositol-trisphosphate 3-kinase A (ITPKA); EC 2.7.1.127; in Cytosol
17. Inositol 1,3,4,5-tetraphosphate + Water => Phosphate + Inositol 1,3,4-trisphosphate; catalysed by Phosphatidylinositol 4,5-bisphosphate 5-phosphatase A (INPP5J); EC 3.1.3.56; in Cytosol
18. Inositol 1,3,4-trisphosphate + Adenosine triphosphate => Adenosine diphosphate + Inositol 1,3,4,5-tetraphosphate; catalysed by Inositol-tetrakisphosphate 1-kinase (ITPK1); in Cytosol
19. Inositol 1,3,4,5-tetraphosphate + Water => Phosphate + Inositol 1,4,5-trisphosphate; catalysed by Multiple inositol polyphosphate phosphatase 1 (MINPP1); in Cytosol
20. Inositol 1,4,5-trisphosphate + Water => 1,2-diacylglycerol + 1-phosphatidyl-1D-myo-inositol 4,5-biphosphate; catalysed by 1-phosphatidylinositol 4,5-bisphosphate phosphodiesterase delta-3 (PLCD3); EC 3.1.4.11; in Cytosol
21. Inositol 1,4,5-trisphosphate + 2 Adenosine triphosphate => 1D-Myo-inositol 1,4,5,6-tetrakisphosphate + 2 Adenosine diphosphate; catalysed by Inositol polyphosphate multikinase (IPMK); EC 2.7.1.151; in Nucleus
22. 1D-Myo-inositol 1,4,5,6-tetrakisphosphate + 2 Adenosine triphosphate => Inositol 1,3,4,5,6-pentakisphosphate + 2 Adenosine diphosphate; catalysed by Inositol polyphosphate multikinase (IPMK); EC 2.7.1.151; in Nucleus
23. Adenosine diphosphate + Inositol 1,3,4,5,6-pentakisphosphate => Adenosine triphosphate + D-Myo-inositol 3,4,5,6-tetrakisphosphate; catalysed by Inositol-tetrakisphosphate 1-kinase (ITPK1); in Cytosol
24. Adenosine triphosphate + Inositol 1,3,4-trisphosphate => 1D-Myo-inositol 1,3,4,6-tetrakisphosphate + Adenosine diphosphate; catalysed by Inositol-tetrakisphosphate 1-kinase (ITPK1); in Cytosol
25. 1D-Myo-inositol 1,3,4,6-tetrakisphosphate + Water => 1D-Myo-inositol 3,4-bisphosphate + Pyrophosphate; in Cytosol
26. 1D-Myo-inositol 3,4-bisphosphate + Water => Phosphate + 1D-myo-Inositol 3-phosphate; catalysed by Type I inositol 3,4-bisphosphate 4-phosphatase (INPP4A); EC 3.1.3.66; in Cytosol

Linked pathways:
Glycerolipid Metabolism (SMP0000039) via 1-Phosphatidyl-1D-myo-inositol 3-phosphate

Proteins:
Phosphoinositide 3-kinase regulatory subunit 4 (PIK3R4, Q99570); Phosphatidylinositol 4,5-bisphosphate 5-phosphatase A (INPP5J, Q15735); Inositol polyphosphate 1-phosphatase (INPP1, P49441); Inositol oxygenase (MIOX, Q9UGB7); Phosphatidylglycerophosphatase and protein-tyrosine phosphatase 1 (PTPMT1, Q8WUK0); Inositol-tetrakisphosphate 1-kinase (ITPK1, Q13572); Multiple inositol polyphosphate phosphatase 1 (MINPP1, Q9UNW1); Phosphatidylinositol 4-kinase alpha (PI4KA, P42356); Inositol polyphosphate multikinase (IPMK, Q8NFU5); 1-phosphatidylinositol 4,5-bisphosphate phosphodiesterase delta-3 (PLCD3, Q8N3E9); Activating molecule in BECN1-regulated autophagy protein 1 (AMBRA1, Q9C0C7); Polyphosphoinositide phosphatase (FIG4, Q92562); Beclin-1 (BECN1, Q14457); Protein VAC14 homolog (VAC14, Q08AM6); Inositol monophosphatase 1 (IMPA1, P29218); Inositol-trisphosphate 3-kinase A (ITPKA, P23677); Inositol-3-phosphate synthase 1 (ISYNA1, Q9NPH2); Type I inositol 3,4-bisphosphate 4-phosphatase (INPP4A, Q96PE3); Phosphatidylinositol-4,5-bisphosphate 3-kinase catalytic subunit alpha isoform (PIK3CA, P42336); Inositol-pentakisphosphate 2-kinase (IPPK, Q9H8X2); Phosphatidylinositol 3-kinase catalytic subunit type 3 (PIK3C3, Q8NEB9); 1-phosphatidylinositol-3-phosphate 5-kinase (PIKFYVE, Q9Y2I7)

Metabolites:
1,2-diacylglycerol; 1-Phosphatidyl-1D-myo-inositol 3-phosphate; 1-Phosphatidyl-D-myo-inositol; 1-phosphatidyl-1D-myo-inositol 4,5-biphosphate; 1-phosphatidyl-1D-myo-inositol 4-phosphate; 1D-Myo-inositol 1,3,4,6-tetrakisphosphate; 1D-Myo-inositol 1,4,5,6-tetrakisphosphate; 1D-Myo-inositol 1,4-bisphosphate; 1D-Myo-inositol 3,4-bisphosphate; 1D-myo-Inositol 3-phosphate; Adenosine diphosphate; Adenosine triphosphate; D-Glucuronic acid; D-Myo-inositol 3,4,5,6-tetrakisphosphate; D-Myo-inositol 4-phosphate; Glucose 6-phosphate; Inositol 1,3,4,5,6-pentakisphosphate; Inositol 1,3,4,5-tetraphosphate; Inositol 1,3,4-trisphosphate; Inositol 1,4,5-trisphosphate; Myo-inositol 1-phosphate; Myo-inositol hexakisphosphate; Oxygen; Phosphate; Phosphatidylinositol-3,4,5-trisphosphate; Phosphoric acid; Pyrophosphate; Water; myo-Inositol

References:
PMID 15464731, PMID 12941308, PMID 17121280, PMID 30420721, PMID 12027805, PMID 12223481, PMID 22308441, PMID 8662638, PMID 11042108, PMID 12084730, PMID 14702039